helvolic acid biosynthesis C6-acyltransferase
KEGG ortholog K22730
Symbol: HELD1
